Reaction: H2O + 1,N6-ethenoadenine containing DNA <-> DNA + 1,N6-ethenoadenine (SABIO-RK)

Bacillus subtilis: DNA-3-methyladenine glycosylase II (EC 3.2.2.21), yxlJ (P94378). Source: The Bacillus subtilis counterpart of the mammalian 3-methyladenine DNA glycosylase has hypoxanthine and 1,N6-ethenoadenine as preferred substrates (PMID 14729667).
  - H2O + 1,N6-ethenoadenine containing DNA => 1,N6-ethenoadenine + DNA; rate law Michaelis-Menten; recombinant; pH 7.5, 37 °C; kcat 0.001667 ± 0.001 s^-1, Km(1,N6-ethenoadenine containing DNA) 2.1e-08 ± 3e-09 M
Homo sapiens: DNA-3-methyladenine glycosylase II (EC 3.2.2.21), MPG (P29372). Source: The Bacillus subtilis counterpart of the mammalian 3-methyladenine DNA glycosylase has hypoxanthine and 1,N6-ethenoadenine as preferred substrates (PMID 14729667).
  - H2O + 1,N6-ethenoadenine containing DNA => DNA + 1,N6-ethenoadenine; rate law Michaelis-Menten; recombinant; pH 7.5, 37 °C; Km(1,N6-ethenoadenine containing DNA) 2.3e-08 ± 3e-09 M, kcat 0.002167 ± 0.001 s^-1